OGDH (oxoglutarate (alpha-ketoglutarate) dehydrogenase (lipoamide))
Signalling relations curated in SPIKE. Organism: Homo sapiens.

- Upstream: ABL1 regulates (effect not stated) OGDH by phosphorylation [Colicelli 2010, PMID 20841568] [Boyle 2007, PMID 17892306]
- Interacts with: DLST (IP) [PMID 16189514]; PLSCR1 (IP) [PMID 16189514, 16713569]